MNXR178397: RXN0-272.c

Reaction: CPLX0-228 = PC00005 + L-arginine
Not balanced or not checked.
Compounds:
- CPLX0-228 (MNXM507119; seedM:cpd29110)
- PC00005 (MNXM588806; seedM:cpd29440)
- L-arginine (MNXM739527; chebi:32682), C6H15N4O2, charge 1, SMILES NC(=[NH2+])NCCC[C@H]([NH3+])C(=O)[O-]

The same reaction in each source database:
- ModelSEED rxn28624 (RXN0-272.c): L-Arginine + PC00005 = CPLX0-228
